Organism: Homo sapiens

Regulation collected from pathway and interaction resources:
1. AR (Androgen receptor) regulates transcription of [this gene product] [HTRIdb; PMID 20610535]
2. Binding partners, no direction known: CDK19 [HINT, SPIKE; PMID 32707033, 33961781, 17145710]; MED10 [HINT, SPIKE; PMID 14576168, 15175163, 24882805, 33961781, 35271311, 17145710]; MED14 [HINT, SPIKE; PMID 33707221, 33902107, 33958484, 35271311, 36201575, 17145710]; MED17 [HINT, IntAct; PMID 24882805, 33707221, 33902107, 33958484, 33961781, 35271311, 36201575]; MED19 [HINT, HPRD, SPIKE; PMID 12584197, 14576168, 15175163, 21729782, 33961781, 35271311, 17145710]; MED22 [HINT, HPRD, IntAct, SPIKE; PMID 12584197, 24882805, 33707221, 33902107, 33958484, 33961781, 35271311, 36201575, 17145710]; MED26 [HINT, SPIKE; PMID 15175163, 21729782, 35271311, 17145710]; MED28 [HINT, IntAct; PMID 24882805, 33707221, 33958484, 33961781, 35271311, 36201575]; MED29 [HINT, SPIKE; PMID 15175163, 33707221, 33958484, 33961781, 35271311, 36201575, 17145710]; MED30 [HINT, HPRD; PMID 12584197, 33707221, 33902107, 33958484, 35271311, 36201575]; MED9 [HINT, HPRD, SPIKE; PMID 14638676, 15175163, 35271311, 17145710]

Intercellular roles and location: intracellular

Target: MED27
Identifier: Q6P2C8
Protein name: Mediator of RNA polymerase II transcription subunit 27